# CcmR regulon

Organism: Synechococcus sp. JA-3-3Ab
Source: RegPrecise 3
Regulator type: Transcription factor
Regulation mode: repressor
Size: 5 genes in 2 operons
Method: comparative genomics reconstruction; positions are relative to the first gene's start codon

Regulated operons:
Operon cmpA
  Sites: ATAAACGGAAGTCTAT at -185 (score 4.2); ATTGTATTGTTTCTAT at -153 (score 4.4)
  cmpA (CYA_0894): Bicarbontate ABC transporter, substrate-binding protein
Operon ndhF3-ndhD3-cupA-cupS
  Site: CTTGATTTTTGTCTAT at -107 (score 5)
  ndhF3 (CYA_0640): NADH dehydrogenase subunit F
  ndhD3 (CYA_0639): NADH dehydrogenase subunit D
  cupA (CYA_0638): CO2 uptake protein
  cupS (CYA_0636): CO2 uptake transporter, small subunit

Biological process: Carbon dioxide fixation
Regulator family: LysR
Regulator locus tag: CYA_1081
Regulog: CcmR - Cyanobacteria
